Organism: Homo sapiens

Subunits:
Nuclear factor NF-kappa-B p105 subunit (NFKB1, UniProt P19838). NF-kappa-B is a pleiotropic transcription factor present in almost all cell types and is the endpoint of a series of signal transduction events that are initiated by a vast array of stimuli related to many biological processes such as inflammation, immunity, differentiation, cell growth, tumorigenesis and apoptosis. NF-kappa-B is a homo- or heterodimeric complex formed by the Rel-like domain-containing proteins RELA/p65, RELB, NFKB1/p105, NFKB1/p50, REL and NFKB2/p52 and the heterodimeric p65-p50 complex appears to be most abundant one. The dimers bind at kappa-B sites in the DNA of their target genes and the individual dimers have distinct preferences for different kappa-B sites that they can bind with distinguishable affinity and specificity. Different dimer combinations act as transcriptional activators or repressors, respectively. NF-kappa-B is controlled by various mechanisms of post-translational modification and subcellular compartmentalization as well as by interactions with other cofactors or corepressors. NF-kappa-B complexes are held in the cytoplasm in an inactive state complexed with members of the NF-kappa-B inhibitor (I-kappa-B) family. In a conventional activation pathway, I-kappa-B is phosphorylated by I-kappa-B kinases (IKKs) in response to different activators, subsequently degraded thus liberating the active NF-kappa-B complex which translocates to the nucleus. NF-kappa-B heterodimeric p65-p50 and RelB-p50 complexes are transcriptional activators. The NF-kappa-B p50-p50 homodimer is a transcriptional repressor, but can act as a transcriptional activator when associated with BCL3. NFKB1 appears to have dual functions such as cytoplasmic retention of attached NF-kappa-B proteins by p105 and generation of p50 by a cotranslational processing. The proteasome-mediated process ensures the production of both p50 and p105 and preserves their independent function, although processing of NFKB1/p105 also appears to occur post-translationally. p50 binds to the kappa-B consensus sequence 5'-GGRNNYYCC-3', located in the enhancer region of genes involved in immune response and acute phase reactions. In a complex with MAP3K8, NFKB1/p105 represses MAP3K8-induced MAPK signaling; active MAP3K8 is released by proteasome-dependent degradation of NFKB1/p105.
Nuclear factor NF-kappa-B p100 subunit (NFKB2, UniProt Q00653)
Proto-oncogene c-Rel (REL, UniProt Q04864). Proto-oncogene that may play a role in differentiation and lymphopoiesis. NF-kappa-B is a pleiotropic transcription factor which is present in almost all cell types and is involved in many biological processed such as inflammation, immunity, differentiation, cell growth, tumorigenesis and apoptosis. NF-kappa-B is a homo- or heterodimeric complex formed by the Rel-like domain-containing proteins RELA/p65, RELB, NFKB1/p105, NFKB1/p50, REL and NFKB2/p52. The dimers bind at kappa-B sites in the DNA of their target genes and the individual dimers have distinct preferences for different kappa-B sites that they can bind with distinguishable affinity and specificity. Different dimer combinations act as transcriptional activators or repressors, respectively. NF-kappa-B is controlled by various mechanisms of post-translational modification and subcellular compartmentalization as well as by interactions with other cofactors or corepressors. NF-kappa-B complexes are held in the cytoplasm in an inactive state complexed with members of the NF-kappa-B inhibitor (I-kappa-B) family. In a conventional activation pathway, I-kappa-B is phosphorylated by I-kappa-B kinases (IKKs) in response to different activators, subsequently degraded thus liberating the active NF-kappa-B complex which translocates to the nucleus. The NF-kappa-B heterodimer RELA/p65-c-Rel is a transcriptional activator.
Transcription factor p65 (RELA, UniProt Q04206). NF-kappa-B is a pleiotropic transcription factor present in almost all cell types and is the endpoint of a series of signal transduction events that are initiated by a vast array of stimuli related to many biological processes such as inflammation, immunity, differentiation, cell growth, tumorigenesis and apoptosis. NF-kappa-B is a homo- or heterodimeric complex formed by the Rel-like domain-containing proteins RELA/p65, RELB, NFKB1/p105, NFKB1/p50, REL and NFKB2/p52 and the heterodimeric p65-p50 complex appears to be most abundant one. The dimers bind at kappa-B sites in the DNA of their target genes and the individual dimers have distinct preferences for different kappa-B sites that they can bind with distinguishable affinity and specificity. Different dimer combinations act as transcriptional activators or repressors, respectively. NF-kappa-B is controlled by various mechanisms of post-translational modification and subcellular compartmentalization as well as by interactions with other cofactors or corepressors. NF-kappa-B complexes are held in the cytoplasm in an inactive state complexed with members of the NF-kappa-B inhibitor (I-kappa-B) family. In a conventional activation pathway, I-kappa-B is phosphorylated by I-kappa-B kinases (IKKs) in response to different activators, subsequently degraded thus liberating the active NF-kappa-B complex which translocates to the nucleus. NF-kappa-B heterodimeric p65-p50 and p65-c-Rel complexes are transcriptional activators. The NF-kappa-B p65-p65 complex appears to be involved in invasin-mediated activation of IL-8 expression. The inhibitory effect of I-kappa-B upon NF-kappa-B the cytoplasm is exerted primarily through the interaction with p65. p65 shows a weak DNA-binding site which could contribute directly to DNA binding in the NF-kappa-B complex. Associates with chromatin at the NF-kappa-B promoter region via association with DDX1. Essential for cytokine gene expression in T-cells (PubMed:15790681).
Transcription factor RelB (RELB, UniProt Q01201). NF-kappa-B is a pleiotropic transcription factor which is present in almost all cell types and is involved in many biological processed such as inflammation, immunity, differentiation, cell growth, tumorigenesis and apoptosis. NF-kappa-B is a homo- or heterodimeric complex formed by the Rel-like domain-containing proteins RELA/p65, RELB, NFKB1/p105, NFKB1/p50, REL and NFKB2/p52. The dimers bind at kappa-B sites in the DNA of their target genes and the individual dimers have distinct preferences for different kappa-B sites that they can bind with distinguishable affinity and specificity. Different dimer combinations act as transcriptional activators or repressors, respectively. NF-kappa-B is controlled by various mechanisms of post-translational modification and subcellular compartmentalization as well as by interactions with other cofactors or corepressors. NF-kappa-B complexes are held in the cytoplasm in an inactive state complexed with members of the NF-kappa-B inhibitor (I-kappa-B) family. In a conventional activation pathway, I-kappa-B is phosphorylated by I-kappa-B kinases (IKKs) in response to different activators, subsequently degraded thus liberating the active NF-kappa-B complex which translocates to the nucleus. NF-kappa-B heterodimeric RelB-p50 and RelB-p52 complexes are transcriptional activators. RELB neither associates with DNA nor with RELA/p65 or REL. Stimulates promoter activity in the presence of NFKB2/p49. As a member of the NUPR1/RELB/IER3 survival pathway, may provide pancreatic ductal adenocarcinoma with remarkable resistance to cell stress, such as starvation or gemcitabine treatment. Regulates the circadian clock by repressing the transcriptional activator activity of the CLOCK-ARNTL/BMAL1 heterodimer in a CRY1/CRY2 independent manner. Increased repression of the heterodimer is seen in the presence of NFKB2/p52.

Enzyme or complex: NFKB1-NFKB2-REL-RELA-RELB complex